RHEA:58776: pyridine 3-methanol + NADP(+) = pyridine-3-carbaldehyde + NADPH + H(+)

Left side:
- pyridine 3-methanol [3-pyridinemethanol]: CHEBI:45213; formula C6H7NO, charge 0; SMILES OCc1cccnc1
- NADP(+) [NADP(3−)]: CHEBI:58349; formula C21H25N7O17P3, charge -3; SMILES NC(=O)c1ccc[n+]([C@@H]2O[C@H](COP(=O)([O-])OP(=O)([O-])OC[C@H]3O[C@@H](n4cnc5c(N)ncnc54)[C@H](OP(=O)([O-])[O-])[C@@H]3O)[C@@H](O)[C@H]2O)c1
Right side:
- pyridine-3-carbaldehyde: CHEBI:28345; formula C6H5NO, charge 0; SMILES O=Cc1cccnc1
- NADPH [NADPH(4−)]: CHEBI:57783; formula C21H26N7O17P3, charge -4; SMILES NC(=O)C1=CN([C@@H]2O[C@H](COP(=O)([O-])OP(=O)([O-])OC[C@H]3O[C@@H](n4cnc5c(N)ncnc54)[C@H](OP(=O)([O-])[O-])[C@@H]3O)[C@@H](O)[C@H]2O)C=CC1
- H(+) [hydron]: CHEBI:15378; formula H, charge 1; SMILES [H+]
Reaction SMILES (left to right): OCC1=CN=CC=C1.NC(=O)C1=CC=C[N+]([C@@H]2O[C@H](COP(=O)([O-])OP(=O)([O-])OC[C@H]3O[C@@H](N4C=NC5=C4N=CN=C5N)[C@H](OP(=O)([O-])[O-])[C@@H]3O)[C@@H](O)[C@H]2O)=C1>>O=CC1=CN=CC=C1.NC(=O)C1=CN([C@@H]2O[C@H](COP(=O)([O-])OP(=O)([O-])OC[C@H]3O[C@@H](N4C=NC5=C4N=CN=C5N)[C@H](OP(=O)([O-])[O-])[C@@H]3O)[C@@H](O)[C@H]2O)C=CC1.[H+]
Status: approved, chemically balanced.
Gene Ontology function: GO:0047681 aryl-alcohol dehydrogenase (NADP+) activity
Specific form of: an aromatic primary alcohol + NADP(+) = an aromatic aldehyde + NADPH + H(+) (RHEA:17761)

Enzymes curated in Swiss-Prot (12 proteins, 8 organisms):
- Homo sapiens (Human): AKR1A1, Aldo-keto reductase family 1 member A1 (P14550; experimental; PMID:10510318); AKR1B1, Aldo-keto reductase family 1 member B1 (P15121; experimental; PMID:12732097)
- Rattus norvegicus (Rat): Akr1b1, Aldo-keto reductase family 1 member B1 (P07943; by similarity); Akr1a1, Aldo-keto reductase family 1 member A1 (P51635; experimental; PMID:8500767)
- Sus scrofa (Pig): AKR1A1, Aldo-keto reductase family 1 member A1 (P50578; experimental; PMID:12732097); AKR1B1, Aldo-keto reductase family 1 member B1 (P80276; by similarity)
- Bos taurus (Bovine): AKR1B1, Aldo-keto reductase family 1 member B1 (P16116; by similarity); AKR1A1, Aldo-keto reductase family 1 member A1 (Q3ZCJ2; by similarity)
- Drosophila melanogaster (Fruit fly): Ar1, Aldo-keto reductase 1B (M9PF61; by similarity)
- Mus musculus (Mouse): Akr1a1, Aldo-keto reductase family 1 member A1 (Q9JII6; by similarity)
- Oryctolagus cuniculus (Rabbit): AKR1B1, Aldo-keto reductase family 1 member B1 (P15122; by similarity)
- Pongo abelii (Sumatran orangutan) (Pongo pygmaeus abelii): AKR1A1, Aldo-keto reductase family 1 member A1 (Q5R5D5; by similarity)

Literature: PMID:12732097
